# Laurolitsine
KEGG compound C16984

[Properties]
* Formula: C18H19NO4
* Exact mass: 313.1314
* Mol weight: 313.35

[Cross-references]
* CAS: 5890-18-6
* PubChem: 96023470
* ChEBI: 66557
* KNApSAcK: C00027433
* J-GLOBAL: J15.859C
